Kinetic measurements of one enzymatic reaction
Homo sapiens: Serine endopeptidases (EC 3.4.21), KLK6 (Q92876). Source: Substrate specificity of human kallikrein 6: salt and glycosaminoglycan activation effects (PMID 16321973).
  - forward direction; recombinant; pH 7.5, 37 °C; Km(2-Aminobenzoyl-KGRSSKQ-N-(2,4-dinitrophenyl)ethylenediamine) 7.7e-06 M, kcat 2.8 s^-1, kcat/Km(2-Aminobenzoyl-KGRSSKQ-N-(2,4-dinitrophenyl)ethylenediamine) 3.64e+05 M^-1 s^-1, concentration(unknown compound) 7.5e-09 to 1.5e-08 M, concentration(2-Aminobenzoyl-KGRSSKQ-N-(2,4-dinitrophenyl)ethylenediamine) 1e-07 to 1e-05 M
  - forward direction; recombinant; pH 9, 37 °C; kcat 0.4 s^-1, kcat/Km(2-Aminobenzoyl-KGRSSKQ-N-(2,4-dinitrophenyl)ethylenediamine) 2.86e+05 M^-1 s^-1, concentration(2-Aminobenzoyl-KGRSSKQ-N-(2,4-dinitrophenyl)ethylenediamine) 1e-07 to 1e-05 M, Km(2-Aminobenzoyl-KGRSSKQ-N-(2,4-dinitrophenyl)ethylenediamine) 1.4e-06 M, concentration(unknown compound) 7.5e-09 to 1.5e-08 M

Reaction: H2O + 2-Aminobenzoyl-KGRSSKQ-N-(2,4-dinitrophenyl)ethylenediamine <-> SSKQ-N-(2,4-dinitrophenyl)ethylenediamine + 2-Aminobenzoyl-KGR (SABIO-RK)